# 3'-N-Debenzoyltaxol
KEGG compound C16524
Also called: 13-O-3-Phenylisoserinoyl baccatin III

## Properties
- Formula: C40H47NO13
- Exact mass: 749.3047
- Mol weight: 749.80

## Reactions
- 3'-N-Debenzoyltaxol + Benzoyl-CoA <=> Paclitaxel + CoA (R08171, EC 2.3.1.321, 2.3.1.-)
- 3'-N-Debenzoyl-2'-deoxytaxol + [Reduced NADPH---hemoprotein reductase] + Oxygen <=> 3'-N-Debenzoyltaxol + [Oxidized NADPH---hemoprotein reductase] + H2O (R08173, EC 1.14.14.193, 1.14.-.-)

## Pathways
- Diterpenoid biosynthesis (map00904)
- Metabolic pathways (map01100)
- Biosynthesis of secondary metabolites (map01110)

## Classification
- Phytochemical compounds > Terpenoids > Diterpenoids (C20) > Taxanes

## Cross-references
- CAS: 133524-70-6
- PubChem: 51090853
- NIKKAJI: J631.874F
